IGFL1 (Homo sapiens): relations recorded in Comparative Toxicogenomics Database
Gene-to-gene relations here were derived automatically, often by joining two papers through a shared chemical. They need not mean that one gene acts on the other.

IGFL1 is affected by 2,3,7,8-tetrachlorodibenzodioxine [PMID 23152189]; Arsenic Trioxide [PMID 21461292]; CGP 52608 [PMID 28238834]; Lactic Acid [PMID 30851411]; N(alpha)-methyl-L-tryptophan [PMID 31054353]; Resveratrol [PMID 23557933]; avobenzone [PMID 31016361]; benzo[a]pyrene [PMID 27901495]; bis(2-chloroethyl) sulfide [PMID 25102026]; chromium atom [PMID 21437242]; diallyl disulfide [PMID 36758788]; nickel atom [PMID 25583101]; potassium chromate [PMID 22714537]; sodium arsenite [PMID 29049844]; valproic acid [PMID 25979313].
IGFL1 is in a complex with RORA.